An enzyme

Reaction
L-fucono-1,5-lactone + H2O = L-fuconate

Reactions in KEGG
L-Fucono-1,5-lactone + H2O <=> L-Fuconate (R10689)

Substrates
L-fucono-1,5-lactone; H2O

Products
L-fuconate

Pathways
Fructose and mannose metabolism (map00051)
Metabolic pathways (map01100)
Microbial metabolism in diverse environments (map01120)

This enzyme is L-fucono-1,5-lactonase.
EC 3.1.1.120
Class: Hydrolases > Acting on ester bonds > Carboxylic-ester hydrolases
Systematic name: L-fucono-1,5-lactone lactonohydrolase

Comment
The enzyme, characterized from the bacterium Burkholderia multivorans, participates in an L-fucose degradation pathway. The enzyme exhibits catalytic activity for the hydrolysis of several lactones, including L-fucono-1,4-lactone, D-arabinono-1,4-lactone, L-xylono-1,4-lactone, and L-galactono-1,4-lactone, but L-fucono-1,5-lactone is the best substrate.

Orthologs
L-fucono-1,5-lactonase (K07046)

History
EC 3.1.1.120 created 2022

References
Hobbs ME et al. Discovery of an L-fucono-1,5-lactonase from cog3618 of the amidohydrolase superfamily. Biochemistry 52:239-53 (2013) PMID:23214453
